lipoteichoic acid
Homo sapiens, Comparative Toxicogenomics Database, MeSH C009900

Lipoteichoic acid results in increased secretion of protein:
- CCL2, CSF2, IL6 (PMID 23981542)
- ELANE, LTF (PMID 11302825)
- CXCL8 (PMID 22183712)

Lipoteichoic acid results in increased expression of protein:
- IL10, TNF (PMID 11169223)
- IL6 (PMID 20810098)
- ISG15 (PMID 32796029)

Lipoteichoic acid results in decreased expression of protein:
- CXCR2 (PMID 10950785)

Lipoteichoic acid results in increased activity of protein:
- TLR2 (PMID 28003376)

Interactions in context:
- Resveratrol inhibits the reaction [lipoteichoic acid results in increased secretion of CCL2 protein] (PMID 23981542)
- Dexamethasone inhibits the reaction [lipoteichoic acid results in increased secretion of CSF2 protein] (PMID 23981542)
- Resveratrol inhibits the reaction [lipoteichoic acid results in increased secretion of CSF2 protein] (PMID 23981542)
- Resveratrol inhibits the reaction [lipoteichoic acid results in increased secretion of CXCL8 protein] (PMID 23981542)
- Thalidomide inhibits the reaction [lipoteichoic acid results in increased secretion of ELANE protein] (PMID 11302825)
- Sirolimus inhibits the reaction [lipoteichoic acid results in increased expression of IL10 protein] (PMID 11169223)
- 17 alpha-Hydroxyprogesterone Caproate inhibits the reaction [lipoteichoic acid results in increased expression of IL6 protein] (PMID 20810098)
- Protein Kinase Inhibitors inhibits the reaction [lipoteichoic acid results in increased expression of IL6 protein] (PMID 28003376)
- Resveratrol inhibits the reaction [lipoteichoic acid results in increased secretion of IL6 protein] (PMID 23981542)
- Thalidomide inhibits the reaction [lipoteichoic acid results in increased secretion of LTF protein] (PMID 11302825)

Effects on cell and tissue processes:
- lipoteichoic acid results in increased leukocyte degranulation, in Granulocytes (PMID 11302825)
- Thalidomide inhibits the reaction [lipoteichoic acid results in increased leukocyte degranulation], in Granulocytes (PMID 11302825)
- lipoteichoic acid results in increased neutrophil activation, in Neutrophils (PMID 11302825)
- Thalidomide inhibits the reaction [lipoteichoic acid results in increased neutrophil activation], in Neutrophils (PMID 11302825)
- lipoteichoic acid results in increased positive regulation of ERK1 and ERK2 cascade, in Leukocytes, Mononuclear (PMID 28003376)
- Protein Kinase Inhibitors inhibits the reaction [lipoteichoic acid results in increased positive regulation of ERK1 and ERK2 cascade], in Leukocytes, Mononuclear (PMID 28003376)
- Dexamethasone inhibits the reaction [lipoteichoic acid affects positive regulation of granulocyte macrophage colony-stimulating factor production], in Respiratory System, Myocytes, Smooth Muscle, Cells, Cultured (PMID 23981542)
- lipoteichoic acid affects positive regulation of granulocyte macrophage colony-stimulating factor production, in Respiratory System, Myocytes, Smooth Muscle, Cells, Cultured (PMID 23981542)
- Resveratrol inhibits the reaction [lipoteichoic acid affects positive regulation of granulocyte macrophage colony-stimulating factor production], in Respiratory System, Myocytes, Smooth Muscle, Cells, Cultured (PMID 23981542)
- lipoteichoic acid results in increased positive regulation of I-kappaB phosphorylation, in Leukocytes, Mononuclear (PMID 28003376)
- Protein Kinase Inhibitors inhibits the reaction [lipoteichoic acid results in increased positive regulation of I-kappaB phosphorylation], in Leukocytes, Mononuclear (PMID 28003376)
- lipoteichoic acid affects positive regulation of interleukin-6 production, in Respiratory System, Myocytes, Smooth Muscle, Cells, Cultured (PMID 23981542)
- Resveratrol inhibits the reaction [lipoteichoic acid affects positive regulation of interleukin-6 production], in Respiratory System, Myocytes, Smooth Muscle, Cells, Cultured (PMID 23981542)
- lipoteichoic acid affects positive regulation of interleukin-8 production, in Respiratory System, Myocytes, Smooth Muscle, Cells, Cultured (PMID 23981542)
- Resveratrol inhibits the reaction [lipoteichoic acid affects positive regulation of interleukin-8 production], in Respiratory System, Myocytes, Smooth Muscle, Cells, Cultured (PMID 23981542)
- lipoteichoic acid results in increased regulation of chemokine (C-X-C motif) ligand 2 production, in Respiratory System, Myocytes, Smooth Muscle, Cells, Cultured (PMID 23981542)
- Resveratrol inhibits the reaction [lipoteichoic acid results in increased regulation of chemokine (C-X-C motif) ligand 2 production], in Respiratory System, Myocytes, Smooth Muscle, Cells, Cultured (PMID 23981542)
